Category: Corneal epithelium
Organism: Homo sapiens
Source: UniProt tissue, tissue

Members (10):
1. CLCA2, CTSV, CYP4F8, KRT12, KRT14, KRT16, KRT5, KRT6A, SIX5, TGFBI